Reaction: 2-oxoglutarate (MNXM1368744) + O2 (MNXM735438) + 2-ethylhexyl sulfate (MNXM82353) = CO2 (MNXM13) + 2-ethylhexanal (MNXM163145) + H(+) (MNXM1) + succinate (MNXM25) + sulfate (MNXM58)
Mass and charge balanced.

The same reaction in each source database:
- MetaCyc: 2-ethylhexyl sulfate + dioxygen + 2-oxoglutarate => 2-ethylhexanal + succinate + CO2 + sulfate + H+
- Rhea: 2-ethylhexyl sulfate + 2-oxoglutarate + O2 = 2-ethylhexanal + sulfate + succinate + CO2 + H(+)

Names: alkyl sulfatase
EC numbers: 1.14.11.77 (alkyl sulfatase)
Source identifiers: MetaCyc RXN-20181, Rhea 47620
MetaNetX MNXR169067
